# 1,2-Dihydrostilbene
KEGG compound C14685
Also called: 1,2-Diphenylethane; Dibenzyl

Properties:
Formula: C14H14
Exact mass: 182.1096
Mol weight: 182.261

Classification:
Lipids > PK  Polyketides > PK13 Aromatic polyketides > PK1309 Diphenyl ethers, biphenyls, dibenzyls and stilbenes

Cross-references:
CAS: 103-29-7
PubChem: 17395684
ChEBI: 34047
LIPIDMAPS: LMPK13090043
NIKKAJI: J5.013J
